7 reactions in ModelSEED biochemistry, ordered through shared intermediates.

1. L-Tryptophan:phenylpyruvate aminotransferase (rxn01002): L-Tryptophan + Phenylpyruvate <=> L-Phenylalanine + Indolepyruvate. EC 2.6.1.28
2. unnamed reaction (rxn40684): 2 ATP + 2 Indolepyruvate => 2 PPi + 2 AMP + 3,6-dihydroxy-2,5-diindol-3'-yl-1,4-benzoquinone
3. didemethylasterriquinone D prenyltransferase (rxn47014): DMAPP + 3,6-dihydroxy-2,5-diindol-3'-yl-1,4-benzoquinone => PPi + asterriquinone C1
4. didemethylasteriquinone D reductase (rxn42608): 2 NAD + hydrodidemethylasterriquinone D => 2 NADH + 2 H+ + 3,6-dihydroxy-2,5-diindol-3'-yl-1,4-benzoquinone
5. unnamed reaction (rxn46215): 2 H+ + DMAPP + Acceptor + hydrodidemethylasterriquinone D <=> H2O + PPi + Donor-H2 + ochrindole D
6. unnamed reaction (rxn42947): DMAPP + ochrindole D => PPi + 2-hydroxy-6-(1H-indol-3-yl)-5-(3-methylbut-2-en-1-yl)-3-[2-(2-methylbut-3-en-2-yl)-1H-indol-3-yl]-1,4-benzoquinone
7. unnamed reaction (rxn44972): 2-hydroxy-6-(1H-indol-3-yl)-5-(3-methylbut-2-en-1-yl)-3-[2-(2-methylbut-3-en-2-yl)-1H-indol-3-yl]-1,4-benzoquinone => asterriquinone C1

The MetaCyc pathway above is terrequinone A biosynthesis.
Classes: Quinone Secondary Metabolite Biosynthesis; Indole Alkaloid Biosynthesis; Alkaloid Biosynthesis; Nitrogen-Containing Secondary Compound Biosynthesis; Phenylpropanoid Derivative Biosynthesis; Secondary Metabolite Biosynthesis